RPL39 (SGD:S000003725)
Organism: Saccharomyces cerevisiae S288C
Type: Gene Ontology causal activity model

Annotated activities:
- RPL39 acts in cytoplasmic translation [curator inference: PMID 11983894]
- RPL39 has structural constituent of ribosome [curator inference: PMID 11983894]
Other statements:
- RPL39 (part of cytosolic large ribosomal subunit) [direct assay: PMID 11983894]